nonanal (cpd15618) in ModelSEED biochemistry

formula C9H18O, charge 0, mass 142.0; SMILES CCCCCCCCC=O; InChIKey GYHFUZHODSMOHU-UHFFFAOYSA-N

Synonyms: 1-nonaldehyde; 1-nonanal; n-nonaldehyde; n-nonanal; nonanoic aldehyde; nonyl aldehyde; nonylaldehyde; nonylic aldehyde

MetaCyc CPD-8491; ChEBI 84268

Formed in:
- NADP + 1-Nonanol <=> NADPH + H+ + nonanal (rxn54458)
- O2 + 2-Oxoglutarate + nonyl sufate => CO2 + Succinate + Sulfate + H+ + nonanal (rxn55935)
- ATP + NADPH + H+ + Nonanoate <=> NADP + PPi + AMP + nonanal (rxn56631)
Consumed in:
- H2O + NAD + nonanal => NADH + 2 H+ + Nonanoate (rxn09977, EC 1.2.1.5)
- H2O + NADP + nonanal => NADPH + 2 H+ + Nonanoate (rxn36588, EC 1.2.1.5)